# 24-methylenesterol C-methyltransferase
KEGG ortholog K08242
EC: 2.1.1.143

[Reactions catalysed]
* S-Adenosyl-L-methionine + 24-Methylenelophenol <=> S-Adenosyl-L-homocysteine + 24-Ethylidenelophenol (R05776)

[Pathways]
* Steroid biosynthesis (map00100)
* Metabolic pathways (map01100)
* Biosynthesis of secondary metabolites (map01110)

[Modules]
* Phytosterol biosynthesis, squalene 2,3-epoxide => campesterol/sitosterol (M00917)

[Functional classification]
* Enzymes > 2. Transferases > 2.1  Transferring one-carbon groups > 2.1.1  Methyltransferases > 2.1.1.143  24-methylenesterol C-methyltransferase

[Genes in model organisms]
* Arabidopsis thaliana (thale cress): SMT2, SMT3
* Oryza sativa japonica (Japanese rice): arsM1

[Cross-references]
* GO: 0030797

[References]
* Bouvier-Nave P et al. Two families of sterol methyltransferases are involved in the first and the second methylation steps of plant sterol biosynthesis. Eur J Biochem 256:88-96 (1998) PMID:9746350
